Pathway figure: Schematic describing the function the principle of synthetic lethality interaction between PARPs and BRCA1/2
Paper: PARP inhibitor resistance: the underlying mechanisms and clinical implications. He Li, et al. Mol Cancer. 2020;19:107. PMC7305609, F1

Caption: Schematic describing the function the principle of synthetic lethality interaction between PARPs and BRCA1/2. When cells suffer from DNA response, single-strand breaks emerge. PARPs, especially PARP1, bind to the DNA break sites, which result in the PARylation of target proteins and recrement of the DNA damage repair effectors. Then the auto-PARylation on PARPs leads to the dissociation of PARPs from DNA. Treating HR-deficient tumor cells with PARPi, NHEJ is the only pathway to use to repair double-strand break, which lead to accumulation of genome instability and cell death for the low fidelity
